# S15 regulon

Organism: Photorhabdus luminescens subsp. laumondii TTO1
Source: RegPrecise 3
Regulator type: RNA regulatory element
Size: 1 genes in 1 operons
Method: comparative genomics reconstruction; positions are relative to the first gene's start codon

Regulated operons:
Operon rpsO
  Element: GTTGGGTGGCTGAAT... at -64 (score 96.3)
  rpsO (plu4526): SSU ribosomal protein S15p (S13e)

Biological process: Ribosome biogenesis
Regulator family: RF00114
Regulog: S15 - Enterobacteriales
